Caption: This diagram summarizes three mainstream therapeutic approaches for PCOS: traditional Chinese medicine (TCM) treatment, pharmacological treatment, and stem cell and exosome therapy. The inner ring lists representative agents for each category, while the outer ring delineates the core regulatory pathways, upstream pathological targets, and downstream therapeutic effects of each strategy in PCOS. Traditional Chinese medicine interventions target multiple core pathological mechanisms to reduce testosterone synthesis, improve islet function, and suppress inflammatory activation and aberrant angiogenesis. Pharmacological treatments alleviate hyperandrogenism and insulin resistance, while modulating gut microbiota homeostasis to exert anti-inflammatory and anti-fibrotic effects. Stem cell and exosome-based therapies correct abnormal ovarian folliculogenesis by regulating the ovarian microenvironment, and simultaneously ameliorate chronic inflammation and ovarian fibrosis. All three strategies reverse the core pathological damage of PCOS via multi-target regulatory networks. Abbreviations: PCOS Polycystic Ovary Syndrome, TCM Traditional Chinese Medicine, COCPs Combined Oral Contraceptive Pills, QUR Quercetin, CFDT Cangfu Daotan Decoction, BBR Berberine, MSC Mesenchymal Stem Cell, BM-MSC Bone Marrow-derived Mesenchymal Stem Cell, UC-MSC Umbilical Cord-derived Mesenchymal Stem Cell, MUC-MSC Mucosal Umbilical Cord-derived Mesenchymal Stem Cell, exos Exosomes, apoVs Apoptotic Vesicles.)
Paper: The stromal microenvironment of ovary: a novel area in polycystic ovary syndrome. Haichang Wang, et al. J Ovarian Res. 2026;19(NA). PMC13255304, F6
Pathway figure: This diagram summarizes three mainstream therapeutic approaches for PCOS: traditional Chinese medicine (TCM) treatment, pharmacological treatment, and stem cell and exosome therapy
